Orotate phosphoribosyltransferase 2 (URA10, YMR271C, UniProt P30402); also called OPRT 2, OPRTase 2

Organism: Saccharomyces cerevisiae S288C
EC: 2.4.2.10
General function: Involved in orotate phosphoribosyltransferase activity
Specific function: Catalyzes the transfer of a ribosyl phosphate group from 5-phosphoribose 1-diphosphate to orotate, leading to the formation of orotidine monophosphate (OMP)

Pathways
Pyrimidine metabolism (PW002469); Pyrimidine metabolism (ec00240)

Reactions
Orotic acid + Phosphoribosyl pyrophosphate => Pyrophosphate + Orotidylic acid
Pyrophosphate + Orotidylic acid <=> Orotic acid + Phosphoribosyl pyrophosphate

Metabolites
Orotidylic acid; Pyrophosphate; Phosphoribosyl pyrophosphate; Orotic acid

Gene Ontology
Function: orotate phosphoribosyltransferase activity; catalytic activity; transferase activity; transferase activity, transferring glycosyl groups; transferase activity, transferring pentosyl groups
Process: pyrimidine nucleotide metabolic process; pyrimidine nucleotide biosynthetic process; nucleoside metabolic process; metabolic process; nitrogen compound metabolic process; cellular nitrogen compound metabolic process; nucleobase, nucleoside, nucleotide and nucleic acid metabolic process; nucleobase, nucleoside and nucleotide metabolic process; nucleoside phosphate metabolic process; nucleotide metabolic process

References
PMID 2182197, PMID 7882422, PMID 9169872, PMID 17322287, PMID 14562106